Reaction: H(+) + 7alpha,12alpha-dihydroxy-5beta-cholestan-3-one + NADPH = NADP(+) + 5beta-cholestane-3alpha,7alpha,12alpha-triol
Mass and charge balanced.

The same reaction in each source database:
- BiGG: H+ + Nicotinamide adenine dinucleotide phosphate - reduced + 7alpha,12alpha-Dihydroxy-5beta-cholestan-3-one = Nicotinamide adenine dinucleotide phosphate + 3alpha,7alpha,12alpha-Trihydroxy-5beta-cholestane
- KEGG: 3alpha,7alpha,12alpha-Trihydroxy-5beta-cholestane + NADP+ <=> 7alpha,12alpha-Dihydroxy-5beta-cholestan-3-one + NADPH + H+
- SABIO-RK: NADP+ + 3alpha,7alpha,12alpha-Trihydroxy-5beta-cholestane = H+ + NADPH + 7alpha,12alpha-Dihydroxy-5beta-cholestan-3-one
- ModelSEED: NADP + 3alpha,7alpha,12alpha-Trihydroxycoprostane = NADPH + H+ + 7alpha,12alpha-Dihydroxy-5beta-cholestan-3-one
- VMH: Nicotinamide adenine dinucleotide phosphate + 5beta-cholestane-3alpha,7alpha,12alpha-triol => h + Nicotinamide adenine dinucleotide phosphate - reduced + 7alpha,12alpha-dihydroxy-5beta-cholestan-3-one

Names: 3alpha,7alpha,12alpha-Trihydroxy-5beta-cholestane:NADP+ oxidoreductase (B-specific); 3alpha,7alpha,12alpha-Trihydroxy-5beta-cholestane:NADP+ oxidoreductase Bile acid biosynthesis; 3alpha,7alpha,12alpha-trihydroxy-5beta-cholestane:NADP+ oxidoreductase (B-specific); 3alpha,7alpha,12alpha-Trihydroxy-5beta-cholestane:NADP+ oxidoreductase (B-specific); 3alpha,7alpha,12alpha-Trihydroxy-5beta-cholestane:NADP+; R04825; oxidoreductase (B-specific); 3alpha-hydroxysteroid dehydrogenase (Re-specific); 3alpha-hydroxysteroid 3-dehydrogenase (Si-specific)
EC numbers: 1.1.1.213 (3alpha-hydroxysteroid dehydrogenase (Re-specific)); 1.1.1.50 (3alpha-hydroxysteroid 3-dehydrogenase (Si-specific))
Source identifiers: BiGG r0750, KEGG R04825, SABIO-RK 4470, ModelSEED rxn03296, VMH r0750
MetaNetX MNXR146802
